Compound: Pyrethrolone
KEGG compound C23141
Also called: (S)-Pyrethrolone; (Z,S)-Pyrethrolone; (4S)-4-Hydroxy-3-methyl-2-(2Z)-2,4-pentadien-1-yl-2-cyclopenten-1-one

Pathways
- alpha-Linolenic acid metabolism (map00592)
- Biosynthesis of secondary metabolites (map01110)
